Curated chemical-gene interactions, Comparative Toxicogenomics Database
Organism: Homo sapiens

The compound results in decreased activity of protein:
- CTSS (PMID 16671891)

Interactions in context:
- the compound inhibits the reaction [ABCA1 protein results in increased export of Cholesterol] (PMID 15983222)

Compound: glycolaldehyde (MeSH C010972)
